Reaction: Sulfite + Alpha-glycerophosphate oxidase <-> Enzyme-FAD-ligand complex (SABIO-RK)

Enterococcus casseliflavus: enzyme, glpO (O86963). Source: The soluble alpha-glycerophosphate oxidase from Enterococcus casseliflavus. Sequence homology with the membrane-associated dehydrogenase and kinetic analysis of the recombinant enzyme (PMID 9726992).
  - Alpha-glycerophosphate oxidase + Sulfite => Enzyme-FAD-ligand complex; cofactor FAD